MNXR129558: omega-amidase

Reaction: ethanol + 2 H(+) + N-methyl-2-oxoglutaramate = gamma-Ethyl-alpha-ketoglutarate + methylamine
Mass and charge balanced.
Compounds:
- ethanol (MNXM1108092; chebi:16236), C2H6O, charge 0, SMILES CCO
- H(+) (MNXM1; mnx:PROTON), H, charge 1, SMILES [H+]
- N-methyl-2-oxoglutaramate (MNXM4061; chebi:17738), C6H8NO4, charge -1, SMILES CNC(=O)CCC(=O)C(=O)[O-]
- gamma-Ethyl-alpha-ketoglutarate (MNXM164788; sabiorkM:25092), C7H10O5, charge 0, SMILES CCC(CC(=O)C(=O)O)C(=O)O
- methylamine (MNXM255; chebi:59338), CH6N, charge 1, SMILES [H]C([H])([H])[N+]([H])([H])[H]
EC numbers: 3.5.1.3 (omega-amidase)

The same reaction in each source database:
- SABIO-RK 10251: Methylamine + gamma-Ethyl-alpha-ketoglutarate = Ethanol + N-Methyl-2-oxoglutaramate
